EC 3.2.1.121: polymannuronate hydrolase

Class: Hydrolases (EC 3.-.-.-) > Glycosylases (EC 3.2.-.-) > Glycosidases, i.e. enzymes hydrolyzing O- and S-glycosyl compounds (EC 3.2.1.-)
Reaction catalysed:
- Endohydrolysis of the D-mannuronide linkages of polymannuronate
Comments:
- Does not act on alginic acid, which is a copolymer of polymannuronate.
